Organism: Saccharomyces cerevisiae S288C
Location: Mitochondrion inner membrane; Multi-pass membrane protein
General function: Involved in transporter activity
Specific function: Transports C5-C7 oxodicarboxylates across the inner membranes of mitochondria. Can transport 2-oxoadipate, 2- oxoglutarate, adipate, glutarate, 2-oxopimelate, oxaloacetate, citrate and malate. The main physiological role is probably to supply 2-oxoadipate and 2-oxoglutarate from the mitochondrial matrix to the cytosol where they are used in the biosynthesis of lysine and glutamate, respectively, and in lysine catabolism

Metabolites:
Oxoadipic acid; Oxoglutaric acid

Gene Ontology:
Component: cell part; membrane; organelle membrane; organelle inner membrane; mitochondrial inner membrane
Function: binding; transporter activity
Process: transmembrane transport; establishment of localization; transport

References:
PMID 8840505, PMID 9169874, PMID 11013234

Protein: Mitochondrial 2-oxodicarboxylate carrier 2 (ODC2, YOR222W, UniProt Q99297)